# Inpp5e, inositol polyphosphate-5-phosphatase E (Rattus norvegicus)

Lipid-related gene in the LIPID MAPS Proteome Database (LMP012852). Gene ID 114089.

Map Location: 3p13
Summary: hydrolyzes the 5-phosphate group of inositol 1,4,5-trisphosphate, inositol 1,3,4,5-tetrakisphosphate, and phosphatidylinositol 4, 5-bisphosphate [RGD, Feb 2006]
Catalytic Activity: 1-phosphatidyl-1D-myo-inositol 4,5- bisphosphate + H(2)O = 1-phosphatidyl-1D-myo-inositol 4-phosphate + phosphate. {ECO:0000269 PubMed:10405344}.
Function: Converts phosphatidylinositol 3,4,5-trisphosphate (PtdIns 3,4,5-P3) to PtdIns-P2, and phosphatidylinositol 4,5- bisphosphate to phosphatidylinositol 4-phosphate. Can convert lipid substrates, but also water soluble inositol phosphates. {ECO:0000269 PubMed:10405344}.
Similarity: Belongs to the inositol 1,4,5-trisphosphate 5- phosphatase type IV family. {ECO:0000305}.
Subcellular Location: Cytoplasm, cytoskeleton, cilium axoneme {ECO:0000250 UniProtKB:Q9JII1}. Golgi apparatus, Golgi stack membrane {ECO:0000250 UniProtKB:Q9JII1}; Peripheral membrane protein {ECO:0000250 UniProtKB:Q9JII1}; Cytoplasmic side {ECO:0000250 UniProtKB:Q9JII1}. Cell membrane {ECO:0000269 PubMed:10405344}; Peripheral membrane protein {ECO:0000269 PubMed:10405344}; Cytoplasmic side {ECO:0000269 PubMed:10405344}. Cell projection, ruffle {ECO:0000269 PubMed:10405344}. Cytoplasm {ECO:0000269 PubMed:10405344}. Note=Peripheral membrane protein associated with Golgi stacks. {ECO:0000250 UniProtKB:Q9JII1}.
Subunit: Interacts (when prenylated) with PDE6D; this is important for normal location in cilia. {ECO:0000250 UniProtKB:Q9NRR6}.
KEGG pathways: Inositol phosphate metabolism; Metabolic pathways; Phosphatidylinositol signaling system
GO function: inositol-polyphosphate 5-phosphatase activity (IMP); phosphatidylinositol-4,5-bisphosphate 5-phosphatase activity (IEA)
GO process: phosphatidylinositol dephosphorylation (IEA); positive regulation of neuron projection development (IMP)
GO component: axoneme (ISS); cytoplasm (IDA); cytoskeleton (IEA); Golgi apparatus (IEA); plasma membrane (IDA)
Domains: Endonuclease/exonuclease/phosphatase; Inositol polyphosphate-related phosphatase